TRAPPC4
Type: protein
Organism: Homo sapiens
Identifier: Q9Y296
Protein name: Trafficking protein particle complex subunit 4

Targets:
TRAPPC4 is a component of TRAPP III complex, TRAPPC2 variant (complex). PMID 27066478
TRAPPC4 is a component of TRAPP III complex, TRAPPC2B variant (complex). PMID 27066478